Reaction: UDP (MNXM1102130) + G10555 (MNXM739670) = G10556 (MNXM732763) + UDP-N-acetyl-D-glucosamine (MNXM736712)
Not balanced or not checked.
Compounds:
- UDP (MNXM1102130; keggG:G10619)
- G10555 (MNXM739670; keggG:G10555)
- G10556 (MNXM732763; keggG:G10556)
- UDP-N-acetyl-D-glucosamine (MNXM736712; keggG:G10610)

The same reaction in each source database:
- KEGG: G10556 + UDP-N-acetyl-D-glucosamine <=> G10555 + UDP

Names: undecaprenyldiphospho-muramoylpentapeptide beta-N-acetylglucosaminyltransferase
EC numbers: 2.4.1.227 (undecaprenyldiphospho-muramoylpentapeptide beta-N-acetylglucosaminyltransferase)
Source identifiers: KEGG R06174
MetaNetX MNXR151859
